Pyrrolyl-2-carboxyl-S-[acyl-carrier protein] + Malonyl-CoA + L-Serine <=> 4-Hydroxy-2,2'-bipyrrole-5-methanol + CoA + Acyl-carrier protein + 2 CO2 + H2O
KEGG reaction R11667

[Equation]
Pyrrolyl-2-carboxyl-S-[acyl-carrier protein] + Malonyl-CoA + L-Serine <=> 4-Hydroxy-2,2'-bipyrrole-5-methanol + CoA + Acyl-carrier protein + 2 CO2 + H2O

[Compounds]
H2O (C00001, H2O)
CoA (C00010, C21H36N7O16P3S)
CO2 (C00011, CO2)
L-Serine (C00065, C3H7NO3)
Malonyl-CoA (C00083, C24H38N7O19P3S)
Acyl-carrier protein (C00229, HSR)
Pyrrolyl-2-carboxyl-S-[acyl-carrier protein] (C21567, C5H4NOSR)
4-Hydroxy-2,2'-bipyrrole-5-methanol (C21568, C9H10N2O2)

[Pathways]
Prodigiosin biosynthesis (map00333)
Metabolic pathways (map01100)
Biosynthesis of secondary metabolites (map01110)

[Modules]
Prodigiosin biosynthesis, L-proline => prodigiosin (M00837)
Undecylprodigiosin biosynthesis, L-proline => undecylprodigiosin (M00838)

[Orthologs]
4-hydroxy-2,2'-bipyrrole-5-methanol synthase (pigH, redN, K21784)

[References]
Williamson NR et al. Biosynthesis of the red antibiotic, prodigiosin, in Serratia: identification of a novel 2-methyl-3-n-amyl-pyrrole (MAP) assembly pathway, definition of the terminal condensing enzyme, and implications for undecylprodigiosin biosynthesis in Streptomyces. Mol Microbiol 56:971-89 (2005) PMID:15853884
